# References for The Coupled Photoresponsive Ion Transport with Transition Metal Catalysis (CPIT-TMC) Family (TC 2.B.139)

Mondal, A., M. Siwach, M. Ahmad, S.K. Radhakrishnan, and P. Talukdar. (2024). Pyridyl-Linked Hetero Hydrazones: Transmembrane H/Cl Symporters with Efficient Antibacterial Activity. ACS Infect Dis 10: 371-376.